Organism: Lactobacillus rhamnosus GG
Source: RegPrecise 3
Regulator type: RNA regulatory element
Size: 9 genes in 2 operons
Method: comparative genomics reconstruction; positions are relative to the first gene's start codon

Regulated operons:
Operon ykoE-ykoD-ykoC-tenA-thiW-thiM-thiE-thiD
  Element: AGAAACATTTGGGGT... at -289 (score 71)
  ykoE (LGG_00363): Substrate-specific component YkoE of thiamin-regulated ECF transporter for HydroxyMethylPyrimidine
  ykoD (LGG_00364): Duplicated ATPase component YkoD of energizing module of thiamin-regulated ECF transporter for HydroxyMethylPyrimidine
  ykoC (LGG_00365): Transmembrane component YkoC of energizing module of thiamin-regulated ECF transporter for HydroxyMethylPyrimidine
  tenA (LGG_00366): Thiaminase II (EC 3.5.99.2)
  thiW (LGG_00367): Substrate-specific component ThiW of predicted thiazole ECF transporter
  thiM (LGG_00368): Hydroxyethylthiazole kinase (EC 2.7.1.50)
  thiE (LGG_00369): Thiamin-phosphate pyrophosphorylase (EC 2.5.1.3)
  thiD (LGG_00370): Phosphomethylpyrimidine kinase (EC 2.7.4.7)
Operon thiT
  Element: AACCTTCACAAAGGG... at -140 (score 57.5)
  thiT (LGG_01815): Core component YuaJ of predicted thiamin ECF transporter

Regulon: TPP regulon
Biological process: Thiamine biosynthesis
Effector: Thiamine pyrophosphate
Regulator family: RF00059
Regulog: TPP - Lactobacillaceae
